Possible Homo sapiens genes, matched automatically to the figure's text: C5, C3, CD19, HVCN1, BCR, SYK, BLNK, BTK, IGH, PTEN, TCF3, TLR9, MIR17HG, PDK1, CARD11, ID3, MYD88, BCL10, IRAK1, IRAK4, MALT1, TRAF6, TNFAIP3, NFKBIE, NFKBIA, MTOR, IKBKG, IKBKB, CD79A, CD79B

Caption: Aberrant BCR signaling in GC‐derived B‐cell lymphomas. BCR signaling is essential for mature B‐cell survival. Most GC‐derived lymphomas hijack BCR and/or PI3K signaling, including: BL, FL, the ABC‐DLBCL subtypes C5 and MCD, and the GCB‐DLBCL subtypes C3 and EZB. Depicted are the most frequent mutations that promote aberrant BCR/PI3K signaling activation in these lymphomas. Alterations that affect indirect modulators of the PI3K pathway such as PTEN and MIR17HG are more reminiscent of antigen‐independent “tonic” BCR signaling than antigen‐dependent “chronic‐active” BCR signaling. *MYD88 is mutated in ABC‐DLBCL but not in FL. Concurrent mutations of CD79A/B and MYD88 are most common in C5 and MCD lymphomas and less so in other lymphomas. BL, Burkitt lymphoma; FL, follicular lymphoma; DLBCL, diffuse large B‐cell lymphoma
Paper: Germinal center‐derived lymphomas: The darkest side of humoral immunity. Coraline Mlynarczyk, et al. Immunol Rev. 2019 Mar;288(1):214-239. PMC6518944, F4
Pathway figure: Aberrant BCR signaling in GC‐derived B‐cell lymphomas
